CRLF2: innate immunity interactions
Curated in InnateDB. Organism: Homo sapiens.

- Complex of 3 interactors (physical association). fluorescence technology, pro-B cell, peripheral blood, PMID 11418668